MNXR180139: TR_met85_c_p

Reaction: N(1)-(5-phospho-beta-D-ribosyl)glycinamide (MNXM1104522) [side 1] = N(1)-(5-phospho-beta-D-ribosyl)glycinamide (MNXM1104522) [side 2]
Mass and charge balanced. Transport between compartments.

The same reaction in each source database:
- ModelSEED rxn32322 (TR_met85_c_p): GAR [inside] = GAR [outside]
- ModelSEED rxn32323 (TR_met85_c_m): GAR [inside] = GAR [outside]
